Olfr664 (MGI:MGI:3030498)
Organism: Mus musculus
Type: Gene Ontology causal activity model

Annotated activities:
- Or52n1 acts causally upstream of or within sensory perception of smell [sequence alignment: PMID 14611657]
- Or52n1 acts causally upstream of or within G protein-coupled receptor signaling pathway [sequence alignment: PMID 14611657]
- Or52n1 has olfactory receptor activity [sequence alignment: PMID 14611657]
Other statements:
- Or52n1 (located in membrane) [sequence alignment: PMID 14611657]